GABA (made or released through SLC6A1+GAD1)
Organism: Homo sapiens

Receptors in cell-cell communication lists:
GABBR1 (Gamma-aminobutyric acid type B receptor subunit 1): listed by CellPhoneDB v5; Signaling by GABA; ligand-receptor
GABBR2 (Gamma-aminobutyric acid type B receptor subunit 2): listed by CellPhoneDB v5; Signaling by GABA; ligand-receptor
GABRA1+GABRB2: listed by CellPhoneDB v5; Signaling by GABA; ligand-receptor
GABRA1+GABRB2+GABRD: listed by CellPhoneDB v5; Signaling by GABA; ligand-receptor
GABRA1+GABRB2+GABRG2: listed by CellPhoneDB v5; Signaling by GABA; ligand-receptor
GABRA1+GABRB3: listed by CellPhoneDB v5; Signaling by GABA; ligand-receptor
GABRA1+GABRB3+GABRG2: listed by CellPhoneDB v5; Signaling by GABA; ligand-receptor
GABRA2+GABRB3+GABRG2: listed by CellPhoneDB v5; Signaling by GABA; ligand-receptor
GABRA3+GABRB3+GABRE: listed by CellPhoneDB v5; Signaling by GABA; ligand-receptor
GABRA3+GABRB3+GABRG2: listed by CellPhoneDB v5; Signaling by GABA; ligand-receptor
GABRA3+GABRB3+GABRQ: listed by CellPhoneDB v5; Signaling by GABA; ligand-receptor
GABRA4+GABRB2+GABRD: listed by CellPhoneDB v5; Signaling by GABA; ligand-receptor
GABRA4+GABRB3+GABRD: listed by CellPhoneDB v5; Signaling by GABA; ligand-receptor
GABRA4+GABRB3+GABRG2: listed by CellPhoneDB v5; Signaling by GABA; ligand-receptor
GABRA5+GABRB3+GABRG2: listed by CellPhoneDB v5; Signaling by GABA; ligand-receptor
GABRA6+GABRB3+GABRD: listed by CellPhoneDB v5; Signaling by GABA; ligand-receptor
GABRA6+GABRB3+GABRG2: listed by CellPhoneDB v5; Signaling by GABA; ligand-receptor